Type: protein
Organism: Homo sapiens

Curated causal relations that act on it:
1. NBEAL2 (Neurobeachin-like protein 2) acts, with unknown effect, on [this protein] by binding.
  Evidence (PMID 29187380; Mus musculus, blood platelet): In summary, from 129 binding partners of Nbeal2 identified by mass spectrometry, we have confirmed the interaction of 3, Dock7, Sec16a, and [this protein], by different biochemical and cellular approaches Given the significant reduction of Dock7 levels and its altered localization in Nbeal2−/− platelets, we postulated that this canonical signaling pathway may be disrupted and set out to test this using control and Nbeal2−/− platelets.

Regulated entity: VAC14
Identifier: Q08AM6
Protein name: Protein VAC14 homolog